ASB13 (ankyrin repeat and SOCS box containing 13)
Signalling relations curated in SPIKE. Organism: Homo sapiens.

- Upstream: CREB1 activates (+) ASB13 by transcription regulation. CREB1 TF target genes [Sherman 2010, PMID 20864035]
- Interacts with: NUDT3 (IP) [PMID 16169070]; MARK3 (IP) [PMID 16169070]; DNM1 (IP) [PMID 16169070]; TRIP13 (IP) [PMID 16189514]; HIF1AN (IP) [PMID 16189514]